3-Methylsalicylate (cpd09791) in ModelSEED biochemistry

formula C8H7O3, charge -1, mass 151.0; SMILES Cc1cccc(C(=O)[O-])c1O; InChIKey WHSXTWFYRGOBGO-UHFFFAOYSA-M

KEGG C14088; MetaCyc CPD-10665

Formed in:
- H2O + NAD + 3-Methylsalicylaldehyde => NADH + 2 H+ + 3-Methylsalicylate (rxn04723, EC 1.2.1.-)
Consumed in:
- NADH + O2 + 2 H+ + 3-Methylsalicylate => H2O + NAD + CO2 + 3-Methylcatechol (rxn04724, EC 1.14.13.1)